ZNF8 (zinc finger protein 8)
Signalling relations curated in SPIKE. Organism: Homo sapiens.

Upstream: ATM regulates (effect not stated) ZNF8 by phosphorylation [Matsuoka 2007, PMID 17525332]